Complex: AHCYL1-CPSF complex
Species: Homo sapiens
Database: CORUM
Description: IRBIT (AHCYL1) interactes with CPSF and is recruited to an exogenous polyadenylation signal-containing RNA. The main target for IRBIT in CPSF is Fip1 (FIP1L1) subunit, and the phosphorylation of the serine-rich region of IRBIT was required both for direct association with Fip1 in vitro and for redistribution of Fip1 into the cytoplasm of intact cells.
Synonyms: AHCYL1-CPSF1-CPSF2-CPSF3-CPSF4-FIP1L1 complex
Cell line: 293EBNA cells ; COS-7 cells
Purification: anti tag coimmunoprecipitation
Reference: PMID 19224921

Subunits (6):
- AHCYL1 (adenosylhomocysteinase like 1): S-adenosylhomocysteine hydrolase-like protein 1
- CPSF1 (cleavage and polyadenylation specific factor 1): Cleavage and polyadenylation specificity factor subunit 1
- CPSF2 (cleavage and polyadenylation specific factor 2): Cleavage and polyadenylation specificity factor subunit 2
- CPSF3 (cleavage and polyadenylation specific factor 3): Cleavage and polyadenylation specificity factor subunit 3
- CPSF4 (cleavage and polyadenylation specific factor 4): Cleavage and polyadenylation specificity factor subunit 4
- FIP1L1 (factor interacting with PAPOLA and CPSF1): Pre-mRNA 3'-end-processing factor FIP1
